# Transferred to 1.13.11.63
EC 1.14.99.36
Class: Oxidoreductases > Acting on paired donors, with incorporation or reduction of molecular oxygen > Miscellaneous

Comment:
Transferred entry: beta-carotene 15,15-monooxygenase. Now classified as EC 1.13.11.63, beta-carotene 15,15'-dioxygenase.

History:
EC 1.14.99.36 created 1972 as EC 1.13.11.21, transferred 2001 to EC 1.14.99.36, deleted 2015
